Dvl2: innate immunity interactions
Curated in InnateDB. Organism: Mus musculus.

Dvl2 interacts with Nxn (physical association). anti tag coimmunoprecipitation, fibroblast, embryonic fibroblast cell line, PMID 20400501